Formation of xylulose-5-phosphate

Organism: Homo sapiens
Source: Reactome R-HSA-5661270; GO: obsolete D-glucuronate catabolic process to D-xylulose 5-phosphate (GO:0019640)

Parent pathway: Carbohydrate metabolism

The conversion of D-glucuronate to D-xylulose-5-phosphate, an intermediate in the pentose phosphate pathway, proceeds via L-gulonate, 3-dehydro-L-gulonate, L-xylulose, xylitol, and D-xylulose (Wamelink et al. 2008). D-glucuronate can be generated via the degradation of glucuronidated proteins. This pathway would have the effect of returning it to the pentose phosphate pathway or glycolysis.
Evidence (PubMed): 18987987

Steps in order:

Step 1: AKR1A1 reduces D-glucuronate to L-gulonate
Cytosolic AKR1A1 (Aldo-keto reductase family 1 member A1) catalyzes the reduction by NADPH of D-glucuronate to L-gulonate (Barski et al. 1995).
NADPH + D-glucuronate + H+ -> L-gulonate + NADP+
Location: cytosol
Catalyst: AKR1A1, L-glucuronate reductase activity (EC 1.1.1.19)
Evidence (PubMed): 7669785
Followed by: step 2

Step 2: L-gulonate + NAD+ => 3-dehydro-L-gulonate + NADH + H+
Cytosolic CRYL1 (lambda-crystallin homolog, also known as L-gulonate 3-dehydrogenase) dimer catalyzes the NAD-dependent dehydrogenation of L-gulonate to form 3-dehydro-L-gulonate. The CRYL1 protein also functions as a lens crystallin, hence its name (Ishikura et al. 2005).
L-gulonate + NAD -> NADH + 3-dehydro-L-gulonate + H+
Location: cytosol
Catalyst: CRYL1 dimer, L-gulonate 3-dehydrogenase activity (EC 1.1.1.45)
Where:
  CRYL1 dimer = complex of 2 CRYL1
Evidence (PubMed): 15809331
Followed by: step 3

Step 3: 3-dehydro-L-gulonate => L-xylulose + CO2
Cytosolic dehydro-L-gulonate decarboxylase (KGPDC) catalyzes the conversion of 3-dehydro-L-gulonate to L-xylulose and CO2. Studies in vivo provide indirect but strong evidence that this reaction occurs in humans and guinea pigs and dehydro-L-gulonate decarboxylase enzyme has been partially purified from guinea pigs (Winkelman & Ashwell 1961). Its amino acid sequence is unknown, however.
3-dehydro-L-gulonate -> L-xylulose + CO2
Location: cytosol
Catalyst: KGPDC, dehydro-L-gulonate decarboxylase activity (EC 4.1.1.34)
Evidence (PubMed): 14007506
Followed by: step 4

Step 4: DCXR tetramer reduces L-xylulose to xylitol
L-xylulose reductase (DCXR, also known as dicarbonyl/L-xylulose reductase) catalyzes the reversible NADPH dependent reduction of cytosolic L-xylulose to xylitol (Nakagawa et al. 2002). The enzyme is a tetramer (El Kabbani et al.2004) and may be associated with the plasma membrane (Boue et al. 1996). Mutations that inactivate DCXR are associated with essential pentosuria (Pierce et al. 2011; Wang & van Eys 1970).
NADPH + L-xylulose + H+ -> xylitol + NADP+
Location: cytosol
Catalyst: DCXR tetramer [plasma membrane], L-xylulose reductase (NADPH) activity (EC 1.1.1.10)
Where:
  DCXR tetramer = complex of 4 DCXR
Evidence (PubMed): 15103634, 11882650, 4392213, 8722620, 22042873
Followed by: step 5

Step 5: xylitol + NAD+ => D-xylulose + NADH + H+
Tetrameric sorbitol dehydrogenase (SORD tetramer) catalyzes the NAD-dependent oxidation of xylitol to form D-xylulose (Alvarez et al. 1993; Karlsson et al. 1989; Maret & Auld 1988; Pauly et al. 2003).
xylitol + NAD -> NADH + D-xylulose + H+
Location: cytosol
Catalyst: SORD tetramer, D-xylulose reductase activity (EC 1.1.1.9)
Where:
  SORD tetramer = complex of 4 SORD:Zn2+
  SORD:Zn2+ = complex of SORD, Zn2+
Evidence (PubMed): 3365415, 12962626, 8487505, 2691249
Followed by: step 6

Step 6: XYLB phosphorylates D-xylulose
Cytosolic xylulose kinase (XYLB) catalyzes the phosphorylation of D-xylulose to form D-xylulose-5-phosphate (XY5P) (Bunker et al. 2013).
D-xylulose + ATP -> ADP + XY5P
Location: cytosol
Catalyst: XYLB, D-xylulokinase activity (EC 2.7.1.17)
Where:
  XY5P = D-xylulose 5-phosphate(2-)
Evidence (PubMed): 23179721
Leads on, in another pathway, to: TKT dimer transfers two-carbon ketol group onto XY5P (in Pentose phosphate pathway); RPE dimers isomerize XY5P to RU5P (in Pentose phosphate pathway); TKT dimer transfers two-carbon ketol group onto E4P (in Pentose phosphate pathway)

Participating genes (5): AKR1A1, CRYL1, DCXR, SORD, XYLB